A working model for the redox-mediated regulation of crhR expression
Redox-Regulated RNA Helicase Expression. Sonya L. Kujat, et al. Plant Physiol. 2000 Oct;124(2):703-714. PMC59175, Figure 7

A working model for the redox-mediated regulation of crhR expression. The model incorporates known elements from mustard chloroplasts and cyanobacteria. crhR expression is dynamically established by a complex interaction between redox-regulated transcription and mRNA stability. Reduction of electron carriers between QA in PSII and QO in cyt b6f in the thylakoid membrane can either be accomplished naturally by light harvesting or by the metabolism of exogenously supplied Glc. Data presented here implicate interaction of plastoquinol with cyt b6f as the environmental sensor that rapidly activates crhR expression at the transcriptional level, potentially by signaling through the signal transduction pathway known to initiate photosystem state transitions. Reduced plastoquinone has been reported to regulate directly the transcription of two chloroplast-encoded genes whose protein products are required to maintain photosynthetic electron flow. Accumulation of crhR mRNA is also regulated by a redox-regulated, but Glc metabolism-independent, mechanism. Redox regulation of transcription and mRNA stability provides a mechanism by which the cells could rapidly respond to alterations in redox conditions. The specificity of the redox regulation of crhR expression raises the intriguing possibility that CrhR-catalyzed RNA unwinding may be required for the efficient translation of its own and possibly other redox-regulated mRNAs.

Possible Homo sapiens genes, matched automatically to the figure's text: TNFSF14, CRHR1, MT-CYB
